LINC02166 (Homo sapiens): relations recorded in Comparative Toxicogenomics Database

LINC02166 is affected by Lasiocarpine [PMID 32234424]; O-methyleugenol [PMID 32234424]; benzo[a]pyrene [PMID 32234424].